Viridiplantae: enzymatic reactions outside pathways, EC 2.4 (part 2 of 3)

Source: PlantCyc

Reactions (part 2 of 3):
- UDP-α-D-glucose + 6-hydroxyflavone => 6-O-β-D-glucosyl-6-hydroxyflavone + UDP + H+ (EC 2.4.1; RXN-8354)
   enzyme: 6-hydroxyflavone-glucosyltransferase [Arabidopsis thaliana], encoded by UGT73C6 (AT2G36790); evidence: PMID 12900416. Note: Using a functional genomics approach to identify candidate genes in mutant lines of Arabidopsis lacking the commonly found flavonol-3-O-rhamnoside-7-O-rhamnosides, the cDNA encoding UDP-glucose:flavonol-3-O-glycoside-7-O-glucosyltransferase (UGT73C6) was isolated from Arabidopsis thaliana. Its molecular function of attaching a glucosyl residue to the 7-O-position of the flavonols kaempferol, quercetin and their 3-O-glycoside derivatives was confirmed by expressing and characterizing the recombinant protein in E. coli. UGT73C6 expressed a 10 time higher specific activity towards kaempferol/quercetin 3-O-rhamnoside in comparison to the corresponding aglycones. The glycosylation pattern obtained from UGT78D1 mutants and the preference of the 7-O-glucosyltransferase (UGT73C6) for glycosides indicates that the 7-O-glucosylation is the second step in forming the predominant flavonol diglycosides (flavonol 3-O-rhamnoside-7-O-rhamnoside, flavonol 3-O-rhamnoside-7-O-glucoside) present in Arabidopsis.
- a linear malto-oligosaccharide + phosphate => a linear malto-oligosaccharide + α-D-glucopyranose 1-phosphate (EC 2.4.1.1; RXN-12392)
   enzyme: linear malto-oligosaccharide phosphorylase [Arabidopsis thaliana], encoded by AT3G29320; evidence: PMID 12508060, 20192737, 15173560. Note: In general, starch phosphorylases catalyzes the phosphorolysis of a linear glucan to glucose 1-phosphate. The reaction is reversible, but the level of phosphate and glucose 1-phosphate in the chloroplast may favor glucan degradation. There is, however, no strong evidence to support the role of the phosphorylase in starch degradation in Arabidopsis, however, this may differ between species. There are generally two isoforms of starch phosphorylases in a starch-synthesizing cell, plastidic and cytosolic [PMID 15173560, 16980562]. A knockout of the Arabidopsis plastidic starch phosphorylase did not yield any detectable changes in starch metabolism. It was thus suggested that starch phosphorylase is not necessary for normal starch degradation in Arabidopsis leaf cells.
- UDP-α-D-glucose + 7-hydroxyflavone => 7-O-β-D-glucosyl-7-hydroxyflavone + UDP + H+ (EC 2.4.1; RXN-8355)
   enzyme: 7-hydroxyflavone-glucosyltransferase [Arabidopsis thaliana], encoded by UGT73C6 (AT2G36790); evidence: PMID 12900416. Note: Using a functional genomics approach to identify candidate genes in mutant lines of Arabidopsis lacking the commonly found flavonol-3-O-rhamnoside-7-O-rhamnosides, the cDNA encoding UDP-glucose:flavonol-3-O-glycoside-7-O-glucosyltransferase (UGT73C6) was isolated from Arabidopsis thaliana. Its molecular function of attaching a glucosyl residue to the 7-O-position of the flavonols kaempferol, quercetin and their 3-O-glycoside derivatives was confirmed by expressing and characterizing the recombinant protein in E. coli. UGT73C6 expressed a 10 time higher specific activity towards kaempferol/quercetin 3-O-rhamnoside in comparison to the corresponding aglycones. The glycosylation pattern obtained from UGT78D1 mutants and the preference of the 7-O-glucosyltransferase (UGT73C6) for glycosides indicates that the 7-O-glucosylation is the second step in forming the predominant flavonol diglycosides (flavonol 3-O-rhamnoside-7-O-rhamnoside, flavonol 3-O-rhamnoside-7-O-glucoside) present in Arabidopsis.
- GDP-β-L-fucose + a β-D-GlcNAc-(1→2)-α-D-Man-(1→3)-[β-D-GlcNAc-(1→2)-α-D-Man-(1→6)]-[β-D-Xyl-(1→2)]-β-D-Man-(1→4)-β-D-GlcNAc-(1→4)-β-D-GlcNAc}-N-Asn-[protein] => a β-D-GlcNAc-(1→2)-α-D-Man-(1→3)-[β-D-GlcNAc-(1→2)-α-D-Man-(1→6)]-[β-D-Xyl-(1→2)]-β-D-Man-(1→4)-β-D-GlcNAc-(1→4)-[α-L-Fuc-(1→3)]-β-D-GlcNAc}-N-Asn-[protein] + H+ + GDP (EC 2.4.1.214; RXN-19009)
   enzyme: glycoprotein 3-α-L-fucosyltransferase [Arabidopsis thaliana], encoded by FUT12 (AT1G49710); evidence: PMID 11420147, 11696361, 15013764. Note: In plants, as well as in some invertebrates, a fucosyltransferase activity that does not occur in mammals catalyzes the transfer of a fucosyl residue in α1-3 linkage to the innermost asparagine-linked GlcNAc of N-glycans [PMID 1868856, 8748155, 10567717]. An analysis of the Arabidopsis thaliana genome has identified three genes as candidates for encoding α1→3/4-fucosyltransferases. The products of two of these genes (FUT11 and FUT12) were predicted to be core α1→3 fucosyltransferases involved in N-glycosylation, while the third (FUT13) was predicted to act as an α1→4 fucosyltransferase [PMID 11696361, 11420147]. The FUT12 gene, like the FUT11 gene, contains seven exons. In one study published in 2001 three clones were isolated from a cDNA library, and in all cases the 3'-end of exon 2 was shifted by four nucleotides, resulting in a frameshift and a premature stop codon. A full-length cDNA of the FUT12 gene, corrected for the tetranucleotide insertion, was obtained by RT-PCR and expressed in Komagataella pastoris (previously known as Pichia pastoris) and in Escherichia coli but failed to show any activity. However, in a different study published at the same time the gene was cloned independently and expressed in CHO cells, and in this case the recombinant protein had the expected glycoprotein 3-α-L-fucosyltransferase activity. The N-glycans from knockout plants with insertions in either FUT11 or FUT12 were not significantly diffrent from wild-type, indicating that both enzymes are active in vivo. A double knockout plant with insertions in both genes completely lacked core α1,3-fucose residues in its N-glycans.
   enzyme: glycoprotein 3-α-L-fucosyltransferase [Arabidopsis thaliana], encoded by FUT11 (AT3G19280); evidence: PMID 15686448, 12770780. Note: The Arabidopsis thaliana FUT11 gene encodes a protein with α1,3-fucosyltransferase activity [PMID 12770780, 15686448]. The gene was heterologously expressed in Pichia pastoris. The purification of the protein by affinity chromatography failed using Ni2+-chelate affinity matrix but was successful when Affi-Gel Blue matrix was used. Use of this method required Triton-X100 for high-salt elution of the overexpressed protein.
- UDP-α-D-glucose + a sterol => a sterol 3-β-D-glucoside + UDP + H+ (EC 2.4.1.173; STEROL-GLUCOSYLTRANSFERASE-RXN)
   enzyme: 3β-hydroxy sterol glucosyltransferase [Arabidopsis thaliana], encoded by UGT80A2 (AT3G07020); located in plasma membrane (sensu Viridiplantae); evidence: PMID 17324374, 19641030, 9349281. Note: UGT80A2 can be classified as a UDP-glucose:sterol-glucosyltransferase based on direct in vitro assays [PMID 9349281, 17324374] as well as evidence that ugt80a2 mutant plants have reduced steryl glycoside and acyl steryl glycoside levels. Steryl glycosides are commonly found in plant membranes but their biological functions remain poorly understood [PMID 19641030]. UGT80A2 accepts a broad range of sterol substrates and showed the highest activity with transandrosterone. But, it also acts with 3-β-hydroxyandrost-5-en-17-one, pregnenolone, sitosterol, stigmasterol, deactyl 16-DPA,, 3-β-16,17-α-epoxypregnenolene, brassicasterol, and ergosterol. Unlike the related SGTL1 from Withania somnifera, UGT80A2 also acts on cholesterol and 5-α-cholestan-3β-ol. In addition, UGT80A2 did not accept any sugar donors other than UDP-D-glucose. ugt80a2 mutants have reduced seed size indicating that steryl glucosides are required for optimal growth and development, but their growth is not severely compromised. There is a related 3β-hydroxy sterol glucosyltransferase in Arabidopsis (UGT80B1 (AT1G43620)) that may compensate for the loss of UGT80A2. Experiments show that ugt80a2/b1 double mutants have normal levels of celluose suggesting that steryl glycosides are not required to prime cellulose synthesis. In addition, these double mutants are not more sensitive to cold stress than wild type plants as measured by ion leakage and survival at 4° C. This suggests that reduced steryl glycoside and acyl steryl glycoside levels do not impact Arabidopsis cold acclimation.
   enzyme: 3β-hydroxy sterol glucosyltransferase [Withania somnifera], encoded by SGTL1; evidence: PMID 17324374, 17293176. Note: SGTL1 can be classified as a UDP-glucose:sterol-glucosyltransferase based on direct in vitro assays. Previous experiments had detected this enzymatic activity in Withania somnifera leaf extracts before the gene was cloned. SGTL1 accepts a broad range of sterol substrates and showed the highest activity with 3-β-hydroxyandrost-5-en-17-one. But, it also acts with pregnenolone, sitosterol, stigmasterol, deactyl 16-DPA, transandrosterone, 3-β-16,17-α-epoxypregnenolene, brassicasterol, and ergosterol. But, unlike the related SGT from Arabidopsis, SGTL1 does not act on cholesterol or 5-α-cholestan-3β-ol. This indicates that the enzyme has a preference for sterols without a side chain and it also appears to have a higher affinity forr compounds that have a methyl group over an ethyl group at C24. SGTL1 did not accept any sugar donors other than UDP-D-glucose. SGTL1 has two putative transmembrane domains, suggesting that it should be membrane-bound, however it might be only loosely associated with membranes as 70% of the activity was detected in the soluble fraction when the enzyme was partially purified from E. coli. Expression analyses indicate that SGTL1 transcript levels rise in response to salicylate. This may indicate a role for SGTL1 in promoting plant defense. Withania somnifera plants produce a number of specialized secondary metabolites, including steroidal withanolides and glycowithanolides that could potentially be be synthesized with the help of SGTL1. In addition to protecting plants, some of these compunds have proved beneficial for human health [PMID 16818501, 11408168].
   enzyme: 3β-hydroxy sterol glucosyltransferase [Arabidopsis thaliana], encoded by UGT80B1 (AT1G43620); located in vacuolar membrane; evidence: PMID 19641030. Note: UGT80B1 can be classified as a UDP-glucose:sterol-glucosyltransferase based on the evidence that ugt80b1 mutant plants have reduced steryl glycoside and acyl steryl glycoside levels. Steryl glycosides are commonly found in plant membranes but their biological functions remain poorly understood ugt80b1 mutants also have reduced seed size, and a transparent testa phenotype[PMID 19641030, 10384728]. The mutant seeds also have reduced levels of suberization and lipid polyester monomers. Consistent with this finding, UGT80B1 appears to be expressed in seed coat, as well as other tissues. UGT80A2 is a closely related 3β-hydroxy sterol glucosyltransferase. ugt80a2/b1 double mutants have normal levels of celluose suggesting that steryl glycosides are not required to prime cellulose synthesis. In addition, these double mutants are not more sensitive to cold stress than wild type plants as measured by ion leakage and survival at 4° C. This suggests that reduced steryl glycoside and acyl steryl glycoside levels do not impact Arabidopsis cold acclimation.
- a (1→4)-α-D-glucan + phosphate => a (1→4)-α-D-glucan + α-D-glucopyranose 1-phosphate (EC 2.4.1.1; RXN0-5184)
   enzyme: phosphorylase [Arabidopsis thaliana], encoded by AT3G46970. Note: PHS2 (α-glucan phosphorylase 2) is a cytosolic enzyme involved in sucrose biosynthesis in the cytosol. It appears to be indirectly involved in starch degradation. In this process the maltose released from starch degradation in the chloroplast exported via MEX1 is used by DPE2 to attach glucosyl units to the poorly defined class of compounds referred to as Soluble HeteroGlycans (SHG). PHS2 can then liberate this deposited glucose in the form of α-D-glucopyranose 1-phosphate [PMID 16980562, 23393426, 16640603]. This model is supported by the observation that phs2 mutant plants have elevated levels of maltose at night as well as by in vitro and in vivo evidence that PHS2 acts on SHG [PMID 16980562, 16640603].
   enzyme: phosphorylase [Arabidopsis thaliana], encoded by AT3G29320; evidence: PMID 12508060, 20192737, 15173560. Note: In general, starch phosphorylases catalyzes the phosphorolysis of a linear glucan to glucose 1-phosphate. The reaction is reversible, but the level of phosphate and glucose 1-phosphate in the chloroplast may favor glucan degradation. There is, however, no strong evidence to support the role of the phosphorylase in starch degradation in Arabidopsis, however, this may differ between species. There are generally two isoforms of starch phosphorylases in a starch-synthesizing cell, plastidic and cytosolic [PMID 15173560, 16980562]. A knockout of the Arabidopsis plastidic starch phosphorylase did not yield any detectable changes in starch metabolism. It was thus suggested that starch phosphorylase is not necessary for normal starch degradation in Arabidopsis leaf cells.
- n (1→4)-α-D-glucan => n starch (EC 2.4.1.18; RXN-7710)
   enzyme: 1,4-alpha-glucan branching enzyme [Arabidopsis thaliana], encoded by AT5G03650. Note: BE2 (branching enzyme 2)
   enzyme: 1,4-alpha-glucan branching enzyme [Arabidopsis thaliana], encoded by AT2G36390
   enzyme: starch branching enzyme [Solanum tuberosum], gene not recorded (protein starch branching enzyme I); activated by phosphate; located in plastid. Note: SBEI is the most abundant isoform of branching enzyme in tubers.
   enzyme: starch branching enzyme [Solanum tuberosum], gene not recorded (protein starch branching enzyme II); activated by phosphate; located in plastid. Note: SBEII is the predominant isoform of starch branching enzyme in leaves.
- a donor xyloglucan + an acceptor xyloglucan <=> a donor Xyloglucan with cleaved xyloglucanyl segment + an acceptor xyloglucan with xyloglucanyl segment (EC 2.4.1.207; 2.4.1.207-RXN)
   enzyme: xyloglucan:xyloglucosyl transferase [Arabidopsis thaliana], encoded by AT2G06850, AT2G01850, MERI5 (AT4G30270), AT5G57560
   enzyme: xyloglucan endotransglucosylase [Arabidopsis thaliana], encoded by AT2G18800
- UDP-α-D-glucose + luteolin => isoorientin + UDP + H+ (EC 2.4.1; RXN-9081)
   enzyme: luteolin C-glucosyltransferase [Zea mays], gene not recorded. Note: Lutiolin C-glucosyltransferase catalize the conjucation of glucose moiety to the 6 C position of a lutiolin molecule.
- UDP-α-D-glucose + (-)-epicatechin => (-)-epicatechin-3'-O-glucoside + UDP + H+ (EC 2.4.1; RXN-17697)
   enzyme: enzyme [Lotus japonicus], encoded by Lj3g0023543, Lj3g0019691, Lj1g0027940, Lj1g0022116, Lj1g0006975, Lj1g0022791, Lj3g0007604, Lj3g0014016, Lj1g0025329, Lj3g0025912, Lj1g0028210, Lj3g0015275
- phosphate + maltotetraose <=> a maltodextrin + α-D-glucopyranose 1-phosphate (EC 2.4.1.1; MALDEXPHOSPHORYL-RXN)
   enzyme: phosphorylase [Arabidopsis thaliana], encoded by AT3G46970. Note: PHS2 (α-glucan phosphorylase 2) is a cytosolic enzyme involved in sucrose biosynthesis in the cytosol. It appears to be indirectly involved in starch degradation. In this process the maltose released from starch degradation in the chloroplast exported via MEX1 is used by DPE2 to attach glucosyl units to the poorly defined class of compounds referred to as Soluble HeteroGlycans (SHG). PHS2 can then liberate this deposited glucose in the form of α-D-glucopyranose 1-phosphate [PMID 16980562, 23393426, 16640603]. This model is supported by the observation that phs2 mutant plants have elevated levels of maltose at night as well as by in vitro and in vivo evidence that PHS2 acts on SHG [PMID 16980562, 16640603].
   enzyme: phosphorylase [Arabidopsis thaliana], encoded by AT3G29320; evidence: PMID 12508060, 20192737, 15173560. Note: In general, starch phosphorylases catalyzes the phosphorolysis of a linear glucan to glucose 1-phosphate. The reaction is reversible, but the level of phosphate and glucose 1-phosphate in the chloroplast may favor glucan degradation. There is, however, no strong evidence to support the role of the phosphorylase in starch degradation in Arabidopsis, however, this may differ between species. There are generally two isoforms of starch phosphorylases in a starch-synthesizing cell, plastidic and cytosolic [PMID 15173560, 16980562]. A knockout of the Arabidopsis plastidic starch phosphorylase did not yield any detectable changes in starch metabolism. It was thus suggested that starch phosphorylase is not necessary for normal starch degradation in Arabidopsis leaf cells.
- a (1→4)-α-D-glucan => a glycogen (EC 2.4.1.18; GLYCOGEN-BRANCH-RXN)
   enzyme: 1,4-alpha-glucan branching enzyme [Arabidopsis thaliana], encoded by AT5G03650. Note: BE2 (branching enzyme 2)
   enzyme: 1,4-alpha-glucan branching enzyme [Arabidopsis thaliana], encoded by AT2G36390
- UDP-N-acetyl-α-D-glucosamine + Man3(GlcNAc)3-[protein] => Man3(GlcNAc)4-[protein] + UDP + H+ (EC 2.4.1.143; 2.4.1.143-RXN)
   enzyme: α-1,6-mannosyl-glycoprotein 2-β-N-acetylglucosaminyltransferase [Arabidopsis thaliana], encoded by GNT2 (At2g05320); evidence: PMID 2952644, 11229321. Note: EC 2.4.1.143, α-1,6-mannosyl-glycoprotein 2-β-N-acetylglucosaminyltransferase (GlcNAc-T II, GnTII) transfers N-acetylglucosamine (GlcNAc) in β-1,2 linkage to the mannosyl-α-1,6 arm of the branched product of EC 3.2.1.114, mannosyl-oligosaccharide 1,3-1,6-α-mannosidase (mannosidase II). By doing so, the enzyme initiates the synthesis of the second antenna of di-antennary complex N-glycans. The mammalian enzyme has been partially purified from various sources [PMID 6445358, 6457827, 6450208] and eventually purified to homogeneity from rat liver, leading to isolation of cDNAs encoding the enzyme. An Arabidopsis thaliana cDNA encoding the enzyme was isolated due to its "striking" homology to its mammalian orthologs. As most Golgi glycosyltransferases, the enzyme is a type II transmembrane protein, containing a short cytoplasmic N-terminal domain, a short hydrophobic non-cleavable signal-anchor domain, and a large C-terminal catalytic domain. The full-length cDNA was cloined into a baculovirus vector and expressed in insect Sf21 cells. Significant enzymatic activity was found in both lysate and supernatant.
- UDP-α-D-glucose + 4-coumarate => H+ + 4-O-β-D-glucosyl-4-hydroxycinnamate + UDP (EC 2.4.1.126; 2.4.1.126-RXN)
   enzyme: 4-coumarate glucosyltransferase [Nicotiana tabacum], encoded by TOGT1; evidence: PMID 9824316. Note: Togt1 (tobacco glucosyltransferase 1) is a member of group D of the glycosyltransferase. Members of this group have been shown to act on a wide variety of substrates. Based on in vitro assays, the Togt1 protein can act upon a number of phenylpropanoids and it has a low level of activity against some benzoic compounds, such as salicylate. One of the highest levels of Togt1 activity is observed with scopoletin, a compound with antimicrobial properties. Scopoletin levels increase in tomato during a hypersensitive response (HR) reaction to TMV (tobacco mosaic virus), however, in planta its glycoside, scopolin accumulates. Given the potential role of this enzyme in defense and the hypersensitive response, it is not surprising the Togt1 is induced by a fungal elicitor, the defense hormone salicylic acid, and during TMV-stimulated HR. Moreover, over-expression of Togt1 in tobacco leads to increased scopolin-glucosyltransferase activity and an accelerated cell death in a hypersensitive response to TMV. For the compounds tested using a GST:TOGT1 fusion expressed in E.coli, the relative activities of TOGT1 using various substrates are roughly: scopoletin (100%), esculetin (110%), umbelliferone (40%), benzoate, salicylate, and 3-hydroxybenzoate (less than 10% each), 4-hydroxybenzoate (58%), trans-cinnamate (45%), 4-coumarate (60%), trans-caffeate (60%), ferulate (20%), 2-coumarate (58%), coniferyl alcohol (25%), and trans-5-O-caffeoyl-D-quinate (barely detectable).
   enzyme: hydroxycinnamate 4-beta-glucosyltransferase [Lotus japonicus], encoded by LjContig00222g0010297, Lj4g0011175, Lj4g0025345, Lj1g0007161, Lj3g0000963, Lj4g0004361, Lj4g0020319, Lj4g0023686, Lj6g0025855, Lj6g0022690, Lj4g0000540, Lj1g0021979
   enzyme: Glyma.02G105300 [Glycine max], encoded by Glyma.02G105300
   enzyme: Glyma.02G104800 [Glycine max], encoded by Glyma.02G104800
   enzyme: Glyma.02G105100 [Glycine max], encoded by Glyma.02G105100
   enzyme: Glyma.17G019400 [Glycine max], encoded by Glyma.17G019400
   enzyme: Glyma.17G019600 [Glycine max], encoded by Glyma.17G019600
   enzyme: Glyma.02G104900 [Glycine max], encoded by Glyma.02G104900
   enzyme: Glyma.17G019500 [Glycine max], encoded by Glyma.17G019500
   enzyme: Glyma.16G033700 [Glycine max], encoded by Glyma.16G033700
   enzyme: Glyma.07G254900 [Glycine max], encoded by Glyma.07G254900
   enzyme: Glyma.02G104700 [Glycine max], encoded by Glyma.02G104700
   enzyme: Glyma.07G254800 [Glycine max], encoded by Glyma.07G254800
   enzyme: Glyma.11G000500 [Glycine max], encoded by Glyma.11G000500
- GDP-β-L-fucose + a β-D-Gal-(1→3)-β-D-GlcNAc-(1→2)-α-D-Man-(1→3)-[β-D-Gal-(1→3)-β-D-GlcNAc-(1→2)-α-D-Man-(1→6)]-[β-D-Xyl-(1→2)]-β-D-Man-(1→4)-β-D-GlcNAc-(1→4)-[α-L-Fuc-(1→3)]-β-D-GlcNAc-N-Asn-[protein] => a β-D-Gal-(1→3)-[α-L-Fuc-(1→4)]-β-D-GlcNAc-(1→2)-α-D-Man-(1→3)-[β-D-Gal-(1→3)-[α-L-Fuc-(1→4)]-β-D-GlcNAc-(1→2)-α-D-Man-(1→6)]-[β-D-Xyl-(1→2)]-β-D-Man-(1→4)-β-D-GlcNAc-(1→4)-[α-L-Fuc-(1→3)]-β-D-GlcNAc-N-Asn-[protein] + GDP + H+ (EC 2.4.1.65; RXN-19011)
   enzyme: 3-galactosyl-N-acetylglucosaminide 4-α-L-fucosyltransferase [Arabidopsis thaliana], encoded by FUT13 (AT1G71990); evidence: PMID 12070072, 11420147, 11696361. Note: In plants, as well as in some invertebrates, a fucosyltransferase activity that does not occur in mammals catalyzes the transfer of a fucosyl residue in α1-3 linkage to the innermost asparagine-linked GlcNAc of N-glycans [PMID 1868856, 8748155, 10567717]. The activity was demonstrated in a purified microsomal preparation from Arabidopsis thaliana and by immunolocalization of Lewis a epitopes on glycans N-linked to glycoproteins located to the Golgi apparatus and on the cell surface. An analysis of the Arabidopsis thaliana genome has identified three genes as candidates for encoding α1→3/4-fucosyltransferases. The products of two of these genes (FUT11 and FUT12) were predicted to be core α1→3 fucosyltransferases involved in N-glycosylation, while the third (FUT13) was predicted to act as an α1→4 fucosyltransferase [PMID 11696361, 11420147]. The isolated FUT13 cDNA corresponds to a gene on chromosome 1 containing three exons across approximately 2.2 kb. Sequence similarity to mammalian fucosyltransferases suggested that the enzyme may catalyze the synthesise of a Lewis a epitope (Lea epitope), an epitope that has been found on N-glycans in many plants. A full-length cDNA of the FUT13 gene was obtained by RT-PCR and expressed in Komagataella pastoris (previously known as Pichia pastoralis). However, no α1→4 fucosyltransferase activity was observed. supporting the functional assignment of this gene, an orthologus cDNA was isolated from Beta vulgaris (beet) and shown to be active in insect cells. A potential reason for the failure to demonstrate activity of the cloned cDNA was the fact that the complete sequence contains five putative start codons. In a subsequent study the cDNA was cloned starting at the third ATG codon, because it is the only one conventionally positioned. The resulting protein lacks the N-terminal cytosolic tail that is typical to type II transmembrane proteins. When the cDNA was subcloned into a mammalian expression vector and transiently transfected into COS-7 cells, the recombinant cells were able to transfer fucose to type 1 and H type 1 acceptors, but not to type 2 acceptors.
- UDP-N-acetyl-α-D-glucosamine + Man5(GlcNAc)2-[protein] (isomer 5A1,2) => H+ + Man5(GlcNAc)3-[protein] + UDP (EC 2.4.1.101; 2.4.1.101-RXN)
   enzyme: α-1,3-mannosyl-glycoprotein 2-β-N-acetylglucosaminyltransferase [Arabidopsis thaliana], encoded by GNTI (AT4G38240); evidence: PMID 8278542, 8127889, 10441510, 18408158, 10889259, 15537386, 25230686. Note: The formation of complex and hybrid N-glycans is initiated by EC 2.4.1.101, α-1,3-mannosyl-glycoprotein 2-β-N-acetylglucosaminyltransferase (GnTI ), which transfers a single GlcNAc residue to the α1,3-linked Man of the Man5GlcNAc2 acceptor substrate to create GlcNAcMan5GlcNAc2. As is the case for other eukaryotes, this activity is absolutely required for all subsequent N-glycan processing steps in the Golgi. Arabidopsis thaliana GnT I mutants, which lacked complex N-linked glycans, were initially isolated from a pool of EMS mutagenized seeds |. The mutants could be complemented by a human cDNA encoding the enzyme. Similarly, when the plant cDNA was isolated, it was able to complement mutant CHO cells. The mutants do not display any major phenotype under normal growth conditions, but display hypersensitivity towards salt stress. The plant cDNA shares only 35% identity with the human cDNA. The cDNA was cloned with an N-terminal His6 tag and expressed in insect cells, and the recombinant protein was purified and characterized. The specific activity of thye purified protein with Man5GlcNAc2-[protein] (isomer 5A1,2) and Man3-octyl as acceptor substrates was 3.42 units/mg and 0.09 unit/mg, respectively. The Km (app) values were 0.140 and more than 3.0 mM, respectively. The enzyme is a type II Golgi membrane protein, containing a short N-terminal cytoplasmic domain, a non-cleavable transmembrane anchor domain, a short stem region, and a large C-terminal catalytic domain. The transmembrane domain is responsible for its steady-state distribution in the cis/medial-Golgi.
- a long-linear α-D-glucan + α-D-glucopyranose <=> 2 short 1,4-α-D-glucan (EC 2.4.1.25; RXN-1828)
   enzyme: α-1,4-glucanotransferase [Arabidopsis thaliana], encoded by DPE1 (AT5G64860); evidence: PMID 11359613. Note: D-enzyme is a 4-alpha-D-glucanotransferase. It transfers maltose units from one 1,4-alpha-D-glucan to another. Malto-oligosaccharides are the preferred substrates in-vitro. The role of D-enzyme was not clear before. The Arabidopsis DPE1 is the first D-enzyme which was shown to be involved in starch degradation. The knockout mutant of Dpe1 accumulated a much higher level of malto-oligosaccharides during the dark period for starch degradation. The role of DPE1 was indicated to create longer malto-oligosaccharides from shorter ones so that the longer ones can become substrates for other starch degradation enzymes such as beta-amylase or starch phosphorylase.
   enzyme: 4-α-D-glucanotransferase [Solanum tuberosum], gene not recorded (protein disproportionating enzyme); located in plastid; evidence: PMID 20700743, 7678257. Note: The purified D-enzyme from potato tuber can effectively use maltotriose, maltotertraose, and maltopentaose as substrates. It can also transfer malto-oligosaccharides from short chain amylose and amylopectin to glucose.
